UDP-N-acetyl-tunicaminyl-uracil (cpd35967) in ModelSEED biochemistry

formula C26H35N5O22P2, charge -2, mass 831.53; SMILES CC(=O)N[C@H]1[C@@H](OP(=O)([O-])OP(=O)([O-])OC[C@H]2O[C@@H](n3ccc(=O)[nH]c3=O)[C@H](O)[C@@H]2O)O[C@H](CC(O)[C@H]2O[C@@H](n3ccc(=O)[nH]c3=O)[C@H](O)[C@@H]2O)[C@H](O)[C@@H]1O; InChIKey HECRCVMEGBDFBF-UHRWQZKYSA-L

MetaCyc CPD-19362

Formed in:
- Uridine + UDP-6-deoxy-5,6-ene-GalNAc <=> UDP-N-acetyl-tunicaminyl-uracil (rxn42508, EC 4.1.99.M2)
Consumed in:
- H2O + UDP-N-acetyl-tunicaminyl-uracil => UDP + H+ + N-acetyl-tunicaminyl-uracil (rxn44179, EC 3.6.1.M1)